Curated chemical-gene interactions, Comparative Toxicogenomics Database
Organism: Leucoraja erinaceus

The compound results in increased activity of protein:
- NR1H5 (PMID 17567710)

Compound: Ursodeoxycholic Acid (MeSH D014580)
